Schematic diagram illustrating the signaling (blue undashed boxes) and signaling crosstalks (green dashed boxes) of selected CMGC kinases
CMGC Kinases in Viral Infection and Human Disease. Oluwamuyiwa T. Amusan, et al. Pathogens. 2026 Apr;15(4). PMC13118852, F2

A schematic diagram illustrating the signaling (blue undashed boxes) and signaling crosstalks (green dashed boxes) of selected CMGC kinases. Mitogenic signals, stress/inflammation signals, decreases in growth factors, or motogenic signals can activate CDKs, p38 MAPK, GSK3Β, and DYRK1, respectively. Upon ligand-receptor interaction, cyclin/CDK complexes are synthesized via the RAF-ERK or AKT-mTOR pathways, which then trigger a cascade leading to cell cycle regulation. The activities of these cyclin/CDK complexes can be inhibited by the p38 MAPK pathway and promoted by DYRK or CAK/CDC25. In the p38 MAPK pathway, ligand-receptor interaction activates upstream MAP3Ks kinases either through direct phosphorylation, ubiquitination, or adaptor interaction. These kinases eventually activate p38 MAPKs. When activated, p38 MAPK promotes the activity of transcription factors that influence cell survival, apoptosis, or the cell cycle. p38 MAPK can also modulate cell cycle factors and DYRK activity. For GSK3Β, a decrease in the AKT/p70S6K/LRP/Disheveled complex releases GSK3Β in its active form, which then activates factors that induce cell death, survival, or inhibit specific cellular processes. This kinase can also directly induce the degradation of certain cyclins. Upon ligand-receptor binding, DYRK1 is activated, promoting the activation of specific cell cycle inhibitors. DYRK1 can also phosphorylate and inhibit NFAT, a GSK3Β substrate. This diagram highlights the potential crosstalk among CMGC kinases or their substrates, emphasizing CMGCs’ functional overlap (Created in BioRender. Amusan, O.T. and Guo, H. (2026) https://app.biorender.com/illustrations/6923c9e8b5b50dbc7ee5f618, accessed 12 January 2026)

Candidate Homo sapiens genes, from OCR of the figure and alias matching: EGFR, GSK3B, MTOR, DYRK3, BAX, MYC, DYRK1B, JUN, CTNNB1, ATF2, LIN52
